amotl1 (ZFIN:ZDB-GENE-091014-3)
Organism: Danio rerio
Type: Gene Ontology causal activity model

Annotated activities:
- amotl1 acts causally upstream of or within cell-cell adhesion [PMID 19590046]
- amotl1 acts causally upstream of or within blood vessel development [PMID 19590046]